(1'S)-averantin,[reduced NADPH---hemoprotein reductase]:oxygen oxidoreductase (5'-hydroxylating)
KEGG reaction R10317

Equation
(1'S)-Averantin + [Reduced NADPH---hemoprotein reductase] + Oxygen <=> (1'S,5'S)-5'-Hydroxyaverantin + [Oxidized NADPH---hemoprotein reductase] + H2O

Compounds
  H2O (C00001, H2O)
  Oxygen (C00007, O2)
  [Reduced NADPH---hemoprotein reductase] (C03024)
  [Oxidized NADPH---hemoprotein reductase] (C03161)
  (1'S)-Averantin (C20499, C20H20O7)
  (1'S,5'S)-5'-Hydroxyaverantin (C20500, C20H20O8)

Substrate-product pairs
  (1'S)-Averantin / (1'S,5'S)-5'-Hydroxyaverantin (RC01710)

Pathways
  Aflatoxin biosynthesis (map00254)
  Metabolic pathways (map01100)
  Biosynthesis of secondary metabolites (map01110)

Modules
  Aflatoxin biosynthesis, malonyl-CoA => aflatoxin B1 (M00937)

Enzymes
  averantin hydroxylase (EC 1.14.14.116)
  Transferred to 1.14.14.116 (EC 1.14.13.174)

Orthologs
  averantin hydroxylase (AVNA, CYP60A1, K17645)

Cross-references
  RHEA: 35574
